MNXR183825: reaction in the MetaNetX namespace

Reaction: Activated-choline-trimethylamine-lyase (MNXM1101007) + 5'-deoxyadenosine (MNXM1103313) + L-methionine (MNXM738804) = Choline-trimethylamine-lyase (MNXM1101076) + S-adenosyl-L-methionine (MNXM1363767)
Not balanced or not checked.
Compounds:
- Activated-choline-trimethylamine-lyase (MNXM1101007; seedM:cpd36339)
- 5'-deoxyadenosine (MNXM1103313; chebi:17319), C10H13N5O3, charge 0, SMILES C[C@H]1O[C@@H](N2C=NC3=C2N=CN=C3N)[C@H](O)[C@@H]1O
- L-methionine (MNXM738804; chebi:57844), C5H11NO2S, charge 0, SMILES CSCC[C@H]([NH3+])C(=O)[O-]
- Choline-trimethylamine-lyase (MNXM1101076; seedM:cpd36761)
- S-adenosyl-L-methionine (MNXM1363767; chebi:59789), C15H23N6O5S, charge 1, SMILES C[S+](CC[C@H]([NH3+])C(=O)[O-])C[C@H]1O[C@@H](N2C=NC3=C2N=CN=C3N)[C@H](O)[C@@H]1O

The same reaction in each source database:
- ModelSEED rxn41048: S-Adenosyl-L-methionine + Choline-trimethylamine-lyase = L-Methionine + 5'-Deoxyadenosine + Activated-choline-trimethylamine-lyase
